Relations of Homo sapiens orotate in Recon X, through Pathway Commons
Pathway Commons derived these pairs by rule from the database's reactions. Any PMIDs belong to those reactions, and may not test the pair.

orotate is produced from orotidine 5'-phosphate(3-) [PMID 3279416, 6574608, 6893554, 9042911].
orotate is used to produce orotidine 5'-phosphate(3-) [PMID 3279416, 6574608, 6893554, 8631878, 9042911, 18184586].
orotate reacts with 5-O-phosphonato-alpha-D-ribofuranosyl diphosphate(5-) [PMID 3279416, 6574608, 6893554, 8631878, 9042911, 18184586].